Caption: Interaction between Leishmania donovani Sias and macrophage Siglecs. Siglec-1 binding to L. donovani surface Sias enhances entry on macrophage and Siglec-5 binding downregulates host cell signaling pathway (shown in detail). Figure adapted from (, ), inspired in data and structures from (; ; ; ).
Paper: The Role of Sialic Acids in the Establishment of Infections by Pathogens, With Special Focus on Leishmania . Tainá Cavalcante, et al. Front Cell Infect Microbiol. 2021;11:671913. PMC8155805, F2
Pathway figure: Sialic Acids in the Establishment of Infections by Pathogens, With Special Focus on Leishmania
